ectoine
Mus musculus, Comparative Toxicogenomics Database, MeSH C045628

Effects on cell and tissue processes:
- [Podophyllotoxin affects amino acid metabolic process] which results in decreased abundance of ectoine, in Heart (PMID 39706312)
